Hexose uptake
Signed pathway graph from Reactome. Organism: Homo sapiens.

GLUT2 tetramer activates or gives rise to (+) D-fructose
SLC2A5 activates or gives rise to (+) D-fructose
SLC5A1 activates or gives rise to (+) D-Galactose
D-Galactose activates or gives rise to (+) Na+
Na+ activates or gives rise to (+) Na+; D-Galactose

Genes (2): SLC2A5, SLC5A1